Reaction: Gibberellin A4 (MNXM1364183) + O2 (MNXM735438) + NADPH (MNXM738702) = NADP(+) (MNXM5) + 16alpha,17-epoxy gibberellin A4 (MNXM741716) + H2O (WATER)
Mass and charge balanced.

The same reaction in each source database:
- ModelSEED: NADPH + O2 + H+ + Gibberellin A4 = H2O + NADP + 16alpha, 17-epoxy GA4

Names: RXN-11385.c.metaexp.NADP_NADPH; RXN-11385.r.metaexp.NADP_NADPH
EC numbers: 1.14.-.-
Source identifiers: ModelSEED rxn37063, ModelSEED rxn37065
MetaNetX MNXR182160
